Glyoxylate and dicarboxylate metabolism in Pseudomonas aeruginosa UCBPP-PA14
Subsystem of Pseudomonas aeruginosa UCBPP-PA14 (BioModels MODEL2106110001), a genome-scale metabolic model of Pseudomonas aeruginosa UCBPP-PA14. It holds 15 reactions and 20 genes.

reaction | equation | compartment | EC | gene rule | PMID
Glycine-cleavage complex | NAD + Dihydrolipolprotein <-> NADH + H+ + Lipoylprotein | cytosol | 1.8.1.4 | (lpdG and lpdV) or lpd3 | -
glycoaldehyde:NAD+ oxidoreductase | H2O + NAD + Glycolaldehyde <-> NADH + 2 H+ + Glycolate | cytosol | 1.2.1.21 | gabD | -
Citrate synthase | CoA + H+ + Citrate <-> H2O + Acetyl-CoA + Oxaloacetate | cytosol | 2.3.3.1, 2.3.3.3, 4.1.3.7 | prpC or gltA | -
Malate synthase | H2O + Acetyl-CoA + Glyoxalate <-> CoA + H+ + L-Malate | cytosol | 2.3.3.9, 4.1.3.2 | glcB | -
Malate dehydrogenase | NAD + L-Malate <-> NADH + Oxaloacetate + H+ | cytosol | 1.1.1.37 | PA14_48020 | -
Phosphoenolpyruvate carboxylase | Phosphate + Oxaloacetate + 2 H+ -> H2O + CO2 + Phosphoenolpyruvate | cytosol | 4.1.1.31 | ppc | -
Phosphoglycolate phosphatase | H2O + 2-Phosphoglycolate -> Phosphate + H+ + Glycolate | cytosol | 3.1.3.18 | PA14_23210 or PA14_12890 or gph | -
Formyltetrahydrofolate deformylase | H2O + 10-Formyltetrahydrofolate -> Formate + H+ + Tetrahydrofolate | cytosol | 3.5.1.10 | purU1 or purU2 | -
Formate dehydrogenase | NAD + Formate <-> NADH + CO2 | cytosol | 1.2.1.2 | fdnI and fdnH and fdnG | -
Propionyl-CoA carboxylase | ATP + Propionyl-CoA + H2CO3 -> ADP + Phosphate + H+ + D-methylmalonyl-CoA | cytosol | 6.4.1.3 | - | -
Methylmalonyl-CoA epimerase | L-methylmalonyl-CoA <-> D-methylmalonyl-CoA | cytosol | 5.1.99.1 | - | -
Isocitrate lyase | Isocitrate -> Succinate + Glyoxalate | cytosol | 4.1.3.1 | aceA | -
Glyoxalate carboligase | 2 Glyoxalate + H+ -> CO2 + Tartronate semialdehyde | cytosol | 4.1.1.47 | gcl | -
FORAMD | H2O + Formamide -> NH3 + Formate | cytosol | 3.5.1.49 | amiE | -
Methylmalonyl-CoA mutase | L-methylmalonyl-CoA <-> Succinyl-CoA | cytosol | 5.4.99.2 | - | -

Genes: lpdG, lpdV, lpd3, PA14_48020, fdnI, fdnH, fdnG, gabD, prpC, gltA, PA14_23210, PA14_12890, gph, purU1, purU2, glcB, gcl, aceA, amiE, ppc